FAM230B (Homo sapiens): relations recorded in Comparative Toxicogenomics Database

FAM230B is affected by doxorubicin [PMID 30031762]; gold molecular entity [PMID 34973136]; malathion [PMID 37047231]; propofol [PMID 35238236].